MNXR188187: Gulonate dehydrogenase

Reaction: D-glucuronate (MNXM1105765) + H(+) (MNXM1) + NADPH (MNXM738702) = L-gulonate (MNXM1927) + NADP(+) (MNXM5)
Mass and charge balanced.
Compounds:
- D-glucuronate (MNXM1105765; chebi:58720), C6H9O7, charge -1, SMILES O=C([O-])[C@H]1OC(O)[C@H](O)[C@@H](O)[C@@H]1O
- H(+) (MNXM1; mnx:PROTON), H, charge 1, SMILES [H+]
- NADPH (MNXM738702; chebi:57783), C21H26N7O17P3, charge -4, SMILES NC(=O)C1=CN([C@@H]2O[C@H](COP(=O)([O-])OP(=O)([O-])OC[C@H]3O[C@@H](N4C=NC5=C4N=CN=C5N)[C@H](OP(=O)([O-])[O-])[C@@H]3O)[C@@H](O)[C@H]2O)C=CC1
- L-gulonate (MNXM1927; chebi:13115), C6H11O7, charge -1, SMILES O=C([O-])[C@@H](O)[C@@H](O)[C@H](O)[C@@H](O)CO
- NADP(+) (MNXM5; chebi:58349), C21H25N7O17P3, charge -3, SMILES NC(=O)C1=CC=C[N+]([C@@H]2O[C@H](COP(=O)([O-])OP(=O)([O-])OC[C@H]3O[C@@H](N4C=NC5=C4N=CN=C5N)[C@H](OP(=O)([O-])[O-])[C@@H]3O)[C@@H](O)[C@H]2O)=C1
EC numbers: 1.1.1.19 (glucuronate reductase); 1.1.1.2 (alcohol dehydrogenase (NADP(+)))

The same reaction in each source database:
- BiGG GULND (Gulonate dehydrogenase): Nicotinamide adenine dinucleotide phosphate + L-gulonate = D-Glucuronate + H+ + Nicotinamide adenine dinucleotide phosphate - reduced
- BiGG GULNDer (Gulonate dehydrogenase, endoplasmic reticulum): Nicotinamide adenine dinucleotide phosphate + L-gulonate = H+ + Nicotinamide adenine dinucleotide phosphate - reduced + D-Glucuronate
- KEGG R01481 (L-gulonate:NADP+ 6-oxidoreductase): L-Gulonate + NADP+ <=> D-Glucuronate + NADPH + H+
- ModelSEED rxn01079 (L-Gulonate:NADP+ 6-oxidoreductase; Glucuronate reductase; R01481): NADP + Gulonate = NADPH + H+ + Glucuronate
- ModelSEED rxn32560 (Glucuronate reductase; L-Gulonate:NADP+ 6-oxidoreductase; rxn325_p): NADP + Gulonate = NADPH + H+ + Glucuronate
- VMH GULNDer: h + Nicotinamide adenine dinucleotide phosphate - reduced + D-glucuronate => Nicotinamide adenine dinucleotide phosphate + L-gulonate
- VMH RE0383C: Nicotinamide adenine dinucleotide phosphate + L-gulonate => h + Nicotinamide adenine dinucleotide phosphate - reduced + D-glucuronate
